Organism: Arabidopsis thaliana
Assembly: Heterotetramer

Components:
- myo-inositol hexakisphosphate (CHEBI:17401), 1 copy
- zinc(2+) (CHEBI:29105), 3 copies
- TIR1 (Protein TRANSPORT INHIBITOR RESPONSE 1, UniProt Q570C0), 1 copy
- RBX1A (RING-box protein 1a, UniProt Q940X7), 1 copy
- ASK5 (SKP1-like protein 5, UniProt Q9M1X4), 1 copy
- CUL2 (Cullin-2, UniProt Q9SRZ0), 1 copy

Ligands: indole-3-acetic acid (IAA) (CHEBI:16411)
EC: 2.3.2.27
Evidence: biological system reconstruction evidence based on inference from background scientific knowledge used in manual assertion (ECO:0005547)
References: PMID 17410169, PMID 21554755

Complex: SCF(TIR1) ubiquitin ligase complex, variant CUL2-RBX1A-ASK5
Complex Portal accession: CPX-1561
Also called: CRL1 complex; Cullin-RING Ligase 1 complex; Cullin-RING ubiquitin Ligase 1 complex; Cullin-Really Interesting New Gene E3 Ligase 1; Cullin-RING E3 ubiquitin ligase 1; SCF-TIR1 ubiquitin-ligase complex

SCF-TIR1 is a member of the SCF (Skp1-Cullin-F-box) E3 ubiquitin ligase family, which catalyse the last step of ubiquitination cascade, promoting transfer of ubiquitin from an E2 enzyme to form a covalent bond with a substrate lysine. It perceives auxin signal and degrades Aux/IAA transcription repressors.

Properties: CUL2 is elongated and functions as a scaffold in the complex. ASK5 binds to the N-terminal region of CUL2 and acts as an adapter recruiting the F-box protein TIR1 which binds to indole-3-acetic acid (IAA) and the substrate, Aux/IAA transcription repressors. RBX1A binds to the C-terminal cullin-homology domain of CUL2 and recruits E2 enzyme. The leucine-rich repeat domain of TIR1 contains an inositol hexakisphosphate co-factor and recognizes auxin and the Aux/IAA polypeptide substrate through a single surface pocket. Anchored to the base of the TIR1 pocket, auxin binds to a partially promiscuous site. Docked on top of auxin, the Aux/IAA substrate peptide occupies the rest of the TIR1 pocket and completely encloses the hormone-binding site. By filling in a hydrophobic cavity at the protein interface, auxin enhances the TIR1-substrate interactions by acting as a molecular glue.

Gene Ontology: response to auxin (GO:0009733); SCF ubiquitin ligase complex (GO:0019005); auxin-activated signaling pathway (GO:0009734)